Disease: Meier-Gorlin syndrome
KEGG disease H01889
Also called: Ear-patella-short statute syndrome
Category: Congenital malformation

Meier-Gorlin syndrome (MGS) is a genetically heterogeneous primordial dwarfism syndrome characterized by microtia, patellar aplasia/hypoplasia, and a proportionate short stature. Additional clinical findings include pulmonary emphysema, feeding difficulties, urogenital abnormalities, and mammary hypoplasia. Characteristic facial features, which gradually change with age, are frequently described. Infants typically have a small mouth with full lips and micrognathia, whereas in adults, a high forehead and a more prominent, narrow nose with a broad nasal bridge are distinguishable. The diagnosis of MGS should be considered in patients with at least two of the three features of the clinical triad of microtia, patellar anomalies, and pre- and postnatal growth retardation. Mutations in genes involved in DNA-replication have been detected in patients with MGS.

Genes:
- (MGORS1) ORC1 (origin recognition complex subunit 1)
- (MGORS2) ORC4 (origin recognition complex subunit 4)
- (MGORS3) ORC6 (origin recognition complex subunit 6)
- (MGORS4) CDT1 (chromatin licensing and DNA replication factor 1)
- (MGORS5) CDC6 (cell division cycle 6)
- (MGORS6) GMNN (geminin DNA replication inhibitor)
- (MGORS7) CDC45 (cell division cycle 45)
- (MGORS8) MCM5 (minichromosome maintenance complex component 5)

Pathways:
- Cell cycle (hsa04110)

Networks:
- Double-strand break repair (nt06506)
- DNA replication (nt06509)

Classification:
- Human diseases in ICD-11 classification > 20 Developmental anomalies > Multiple developmental anomalies or syndromes > LD24  Syndromes with skeletal anomalies as a major feature
- Pathway-based classification of diseases > Replication and repair > nt06509  DNA replication
- Pathway-based classification of diseases > Replication and repair > nt06506  Double-strand break repair

Cross-references:
- ICD-11: LD24.JY
- MeSH: C538012
- OMIM: 224690 613800 613803 613804 613805 616835 617063 617564

References:
- de Munnik SA et al. Meier-Gorlin syndrome. Orphanet J Rare Dis 10:114 (2015) doi:10.1186/s13023-015-0322-x
- Bicknell LS et al. Mutations in ORC1, encoding the largest subunit of the origin recognition complex, cause microcephalic primordial dwarfism resembling Meier-Gorlin syndrome. Nat Genet 43:350-5 (2011) PMID:21358633 [ORC1]
- Guernsey DL et al. Mutations in origin recognition complex gene ORC4 cause Meier-Gorlin syndrome. Nat Genet 43:360-4 (2011) PMID:21358631 [ORC4]
- Bicknell LS et al. Mutations in the pre-replication complex cause Meier-Gorlin syndrome. Nat Genet 43:356-9 (2011) PMID:21358632 [ORC1, ORC4, ORC6, CDT1, CDC6]
- Burrage LC et al. De Novo GMNN Mutations Cause Autosomal-Dominant Primordial Dwarfism Associated with Meier-Gorlin Syndrome. Am J Hum Genet 97:904-13 (2015) PMID:26637980 [GMNN]
- Fenwick AL et al. Mutations in CDC45, Encoding an Essential Component of the Pre-initiation Complex, Cause Meier-Gorlin Syndrome and Craniosynostosis. Am J Hum Genet 99:125-38 (2016) PMID:27374770 [CDC45]
- Vetro A et al. MCM5: a new actor in the link between DNA replication and Meier-Gorlin syndrome. Eur J Hum Genet 25:646-650 (2017) PMID:28198391 [MCM5]
